Polypeptide chain elongation in Bacillus cereus (strain ATCC 14579 / DSM 31 / CCUG 7414 / JCM 2152 / NBRC 15305 / NCIMB 9373 / NCTC 2599 / NRRL B-3711)

Class: Protein biosynthesis

Member: Elongation factor P, gene efp (BC_4197), UniProt Q812U1
  Location: Cytoplasm
  Function: Involved in peptide bond synthesis. Stimulates efficient translation and peptide-bond synthesis on native or reconstituted 70S ribosomes in vitro. Probably functions indirectly by altering the affinity of the ribosome for aminoacyl-tRNA, thus increasing their reactivity as acceptors for peptidyl transferase.
  Evidence for the pathway: by sequence model
